FAM153CP (Homo sapiens): relations recorded in Comparative Toxicogenomics Database

FAM153CP is affected by N,N-diethyl-m-toluamide [PMID 28991164]; aflatoxin B1 [PMID 27153756]; benzo[a]pyrene [PMID 27901495, 30157460]; cisplatin [PMID 27392435]; fipronil [PMID 28991164]; valproic acid [PMID 29154799].